SMARCD1: pathway-derived functional interactions
Reactome functional interaction network. Organism: Homo sapiens.

SMARCD1 acts on [catalysis, same complex, shared input] TCF7L1, TCF7L2.
SMARCD1 acts on [catalysis] AXIN1, CCND1, EN1, EN2, H3-3A, H3C1, H3C15, H4C1, MMP7, MYC, MYCL, MYCN, PPARD, TBXT.
SMARCD1 is acted on by [expression control] CTCF, SP2.
SMARCD1 is functionally linked, without direction, to [same complex, same reaction, shared input] CREBBP, EP300.
SMARCD1 is functionally linked, without direction, to [same complex, shared input] ACTB, ACTL6A, ACTL6B, ARID1A, ARID1B, ARID2, BCL11A, BCL11B, BCL7A, BCL7B, BCL7C, BCL9, BICRA, BICRAL, BRD7, BRD9, C19ORF84, CHD3, CHD4, CTNNB1, DNMT3A, DNMT3L, DPF1, DPF2, DPF3, HDAC1, HDAC2, LEF1, MBD3, MITF, MTA1, MTA2, MTA3, PBRM1, PHF10, PIWIL4, PYGO1, PYGO2, RBBP4, RBBP7, SMAD1, SMAD4, SMARCA2, SMARCA4, SMARCB1, SMARCC1, SMARCC2, SMARCE1, SPOCD1, SS18, SS18L1.
SMARCD1 is functionally linked, without direction, to [same reaction] IRF4, USF1.
SMARCD1 is inhibited by (-) [inhibition, same complex, shared input] NR3C1.